A drug

Properties
Component: Dextromethorphan hydrobromide, Potassium cresolsulfonate

Efficacy
Antitussive, Expectorant

Metabolism
Enzyme: CYP2D6, CYP3A4

Class
Metabolizing enzyme substrate
DG01644  CYP2D6 substrate
DG01633  CYP3A/CYP3A4 substrate
DG02913  CYP3A4 substrate

This drug is Dextromethorphan hydrobromide and potassium cresolsulfonate.
KEGG drug D04340
Also called: Medicon (TN)

Classification
Anatomical Therapeutic Chemical (ATC) classification > R RESPIRATORY SYSTEM > R05 COUGH AND COLD PREPARATIONS > R05F COUGH SUPPRESSANTS AND EXPECTORANTS, COMBINATIONS > R05FA Opium derivatives and expectorants > R05FA02 Opium derivatives and expectorants
Therapeutic category of drugs in Japan > 2  Agents affecting individual organs > 22  Respiratory organ agents > 224  Antitussives and expectorants > 2249  Others
Risk category of Japanese OTC drugs > Drugs requiring guidance > New approved switch OTC drugs > Dextromethorphan hydrobromide and potassium cresolsulfonate
Drug groups > Metabolizing enzyme substrate > DG01644  CYP2D6 substrate
Drug groups > Metabolizing enzyme substrate > DG01633  CYP3A/CYP3A4 substrate > DG02913  CYP3A4 substrate
Drug metabolizing enzymes and transporters [br08309.html] > Drug metabolizing enzymes

Comment
Therapeutic category: 2249
ATC code: R05FA02
Product: D04340<JP>

Cross-references
PubChem: 17398062
